PARL (presenilin associated, rhomboid-like)
Signalling relations curated in SPIKE. Organism: Homo sapiens.

- Upstream: MYC activates (+) PARL by transcription regulation. MYC putative target genes [Zeller 2006, PMID 17093053]